ELOB (transcription elongation factor B (SIII), polypeptide 2 (18kDa, elongin B))
Signalling relations curated in SPIKE. Organism: Homo sapiens.

Member of: CUL5-elongin-A-B-C-RBX1 (complex); CUL2-elongin-B:C-RBX1 (complex); Elongin B:C complex (complex); VHL-ELONGIN-B-C (complex); COMMD1 ubiquitin ligase (complex)
Interacts with: MED8 (Y2H) [PMID 17145710]; ASB8 (IP) [PMID 16189514]; ELOC (IP) [PMID 16189514]; KLHL8 (IP) [PMID 16713569]; USP33 (IP) [PMID 16189514]; VHL (Y2H) [PMID 17145710, 17353931]; LRRC41 (IP) [PMID 16189514]; RBX1 (Y2H) [PMID 17145710]; CFTR (Y2H) [PMID 17145710]; TSC22D1 (Y2H) [PMID 17145710]; GORASP2 (IP) [PMID 16713569]